D-proline reductase (dithiol)-stabilizing protein PrdD
KEGG ortholog K10795
Symbol: prdD
